XRCC5: innate immunity interactions
Curated in InnateDB. Organism: Homo sapiens.

- Cleavage reaction involving GZMB and XRCC5 (protein cleavage; GZMB as enzyme, XRCC5 as enzyme target). protease assay, PMID 8760815
- Complex of 3 interactors (physical association). coimmunoprecipitation, epithelial cell, cervical cancer cell line, PMID 24098118
- GZMA interacts with XRCC5 (physical association). coimmunoprecipitation, epithelial cell, cervical cancer cell line, PMID 16440001; pull down, PMID 16440001; affinity chromatography technology, PMID 16440001
- HNRNPD interacts with XRCC5 (physical association; XRCC5 rna). coimmunoprecipitation, epithelial cell, cervical cancer cell line, PMID 15257295
- IL2 interacts with XRCC5 (physical association; IL2 dna). chromatin immunoprecipitation assays, T cell, T-lymphocyte cell line, PMID 17389650
- ISG15 interacts with XRCC5 (physical association). affinity chromatography technology, PMID 16009940; unspecified method, epithelial cell, cervical cancer cell line, PMID 16009940
- MECOM interacts with XRCC5 (physical association). anti bait coimmunoprecipitation, epithelial cell, ovary adenocarcinoma cell line, PMID 23858473
- RNF2 interacts with XRCC5 (physical association). anti bait coimmunoprecipitation, epithelial cell, prostate gland, PMID 24457600; affinity chromatography technology, PMID 24457600
- SUZ12 interacts with XRCC5 (physical association). anti bait coimmunoprecipitation, epithelial cell, prostate gland, PMID 24457600; affinity chromatography technology, PMID 24457600
- XRCC5 interacts with CDK2 (physical association). coimmunoprecipitation, embryonic stem cell line, PMID 21319273; affinity chromatography technology, PMID 21319273
- XRCC5 interacts with ILF2 (physical association). coimmunoprecipitation, T cell, T-lymphocyte cell line, PMID 17389650; affinity chromatography technology, PMID 17389650